# UDP-N-acetyl-D-glucosamine + nLc6Cer <=> UDP + nLc7Cer
KEGG reaction R05974

## Equation
UDP-N-acetyl-D-glucosamine + nLc6Cer <=> UDP + nLc7Cer

## Pathways
* Glycosphingolipid biosynthesis - lacto and neolacto series (map00601)

## Enzymes
* 2.4.1.164 Transferred to (EC 2.4.1.149)

## Orthologs
* N-acetyllactosaminide beta-1,3-N-acetylglucosaminyltransferase (B3GNT2, K00741): human B3GNT2, B4GAT1
* beta-1,3-N-acetylglucosaminyltransferase 3 (B3GNT3, K07970): human B3GNT3
